Possible Homo sapiens genes, matched automatically to the figure's text: GPR37L1, PRKDC, MTOR, DNMT1
Possible Mus musculus genes, matched automatically to the figure's text: Gpr37l1, Prkdc, Mtor, Dnmt1

Caption: Schematic diagram showing the GPR37L1 signaling pathway in hRPTCs. In hRPTCs, GPR37L1 located on the nuclear membrane signals via the Gβγ to phosphorylate ERK/1/2, which in turn phosphorylates PI3K and activates AKT, a main downstream target of mTOR. Activation of mTOR inhibits DNMT1 in the nucleus and increases the transcription of NHE3 through a DNMT1-mediated decrease in the methylation of the NHE3 promoter.
Paper: G Protein-Coupled Receptor 37L1 Modulates Epigenetic Changes in Human Renal Proximal Tubule Cells. Ines Armando, et al. Int J Mol Sci. 2022 Nov;23(22):14456. PMC9698582, F11
Pathway figure: G Protein-Coupled Receptor 37L1 Modulates Epigenetic Changes in Human Renal Proximal Tubule Cells
